EC 6.2.1.3: long-chain-fatty-acid-CoA ligase (BRENDA) (part 6 of 6)
Reaction: ATP + a long-chain fatty acid + CoA = AMP + diphosphate + an acyl-CoA

Protein in Nannochloropsis gaditana HH-1: S5PTC7 [Zheng 2014]
Substrates and products in Nannochloropsis gaditana HH-1: ATP + arachidonate + CoA -> AMP + diphosphate + arachidonoyl-CoA [Zheng 2014]; ATP + eicosapentaenoate + CoA -> AMP + diphosphate + eicosapentaenoyl-CoA (best substrate) [Zheng 2014]; ATP + oleate + CoA -> AMP + diphosphate + oleoyl-CoA [Zheng 2014]; ATP + palmitate + CoA -> AMP + diphosphate + palmitoyl-CoA [Zheng 2014]; low activity with caprate, laurate, myristate, eicosanoate, and docosanoate [Zheng 2014]

Protein in Thalassiosira pseudonana: studied in [Tonon 2005]
Substrates and products in Thalassiosira pseudonana: ATP + docosahexaenoate + CoA -> AMP + diphosphate + docosahexaenoyl-CoA [Tonon 2005]
Cloning in Thalassiosira pseudonana: heterologous expression of TplacsA in yeast fatty acid activation depletion strain faa4DELTA. TplacsA transformants are able to incorporate more docosahexaenoic acid in triacylglycerols than the control yeast [Tonon 2005]
Names used in Thalassiosira pseudonana: long-chain polyunsaturated fatty acid acyl-coenzyme A synthetase [Tonon 2005]

Protein in Thermus thermophilus: studied in [Hisanaga 2004]
Crystal structure in Thermus thermophilus: hanging drop vapor diffusion method, crystallization of apoenzyme, enzyme in complex with adenosine 5'-(beta,gamma-imido)triphosphate and enzyme in complex with myristoyl-AMP [Hisanaga 2004]
Names used in Thermus thermophilus: LC-FACS [Hisanaga 2004]

Protein in Plasmodium falciparum: studied in [Bethke 2006]
Names used in Plasmodium falciparum: ACS [Bethke 2006]; Acyl-CoA synthetase [Bethke 2006]

Protein in Komagataella pastoris: studied in [Kalish 1995]
Localisation in Komagataella pastoris: mitochondrion [Kalish 1995]

Protein in Pseudomonas chlororaphis B23: acsA (Q5CD72) (gene acsA) [Abe 2008]
Substrates and products in Pseudomonas chlororaphis B23: the enzyme also forms a carbon-nitrogen bond, reaction of EC 6.3.1 acid-ammonia (or amide) ligase, i.e. amide synthase, and EC 6.3.2 acid-amino acid ligase, i.e. peptide synthase, comprising the amino group of the cysteine and the carboxyl group of the acid, overview [Abe 2008]

Protein in Thermus thermophilus HB8 / ATCC 27634 / DSM 579: studied in [Hisanaga 2004]

Protein in Trypanosoma brucei 427: studied in [Jiang 2004]

References:
[Kalish 1995] Kalish, J.E.; Chen, C.I.; Gould, S.J.; Watkins, P.A. Peroxisomal activation of long- and very long-chain fatty acids in the yeast Pichia pastoris (1995), Biochem. Biophys. Res. Commun., 206, 335-340.
[Hisanaga 2004] Hisanaga, Y.; Ago, H.; Nakagawa, N.; Hamada, K.; Ida, K.; Yamamoto, M.; Hori, T.; Arii, Y.; Sugahara, M.; Kuramitsu, S.; Yokoyama, S.; Miyano, M. Structural basis of the substrate-specific two-step catalysis of long chain fatty acyl-CoA synthetase dimer (2004), J. Biol. Chem., 279, 31717-31726.
[Jiang 2004] Jiang, D.W.; Werbovetz, K.A.; Varadhachary, A.; Cole, R.N.; Englund, P.T. Purification and identification of a fatty acyl-CoA synthetase from Trypanosoma brucei (2004), Mol. Biochem. Parasitol., 135, 149-152.
[Tonon 2005] Tonon, T.; Qing, R.; Harvey, D.; Li, Y.; Larson, T.R.; Graham, I.A. Identification of a long-chain polyunsaturated fatty acid acyl-coenzyme A synthetase from the diatom Thalassiosira pseudonana (2005), Plant Physiol., 138, 402-408.
[Bethke 2006] Bethke, L.L.; Zilversmit, M.; Nielsen, K.; Daily, J.; Volkman, S.K.; Ndiaye, D.; Lozovsky, E.R.; Hartl, D.L.; Wirth, D.F. Duplication, gene conversion, and genetic diversity in the species-specific acyl-CoA synthetase gene family of Plasmodium falciparum (2006), Mol. Biochem. Parasitol., 150, 10-24.
[Abe 2008] Abe, T.; Hashimoto, Y.; Hosaka, H.; Tomita-Yokotani, K.; Kobayashi, M. Discovery of amide (peptide) bond synthetic activity in acyl-CoA synthetase (2008), J. Biol. Chem., 283, 11312-11321.
[Zheng 2014] Zheng, M.; Huang, Y.; Zheng, L.; Sun, Z.; Wang, L. Cloning, expression and stress-respondent transcription of long-chain acyl-coenzyme A synthetase cDNA gene of Nannochloropsis gaditana and its involvement in the biosynthesis of eicosapentaenoic and decosahexaenoic acids (2014), Biotechnol. Lett., 36, 141-145 .